MNXR197780: Trimethylamine N-oxide reductase (menaquinol 8)

Reaction: trimethylamine (MNXM1094294) [side 1] + MK-8 (MNXM1370053) [side 2] + H2O (WATER) [side 1] = Menaquinol 8 (MNXM1368769) [side 2] + H(+) (MNXM1) [side 1] + trimethylamine N-oxide (MNXM736072) [side 1]
Mass and charge balanced. Transport between compartments.

The same reaction in each source database:
- BiGG TMAOR1e (Trimethylamine N-oxide reductase (menaquinol 8)): Menaquinone 8 [cytosol] + H2O H2O [extracellular] + Trimethylamine [extracellular] = Menaquinol 8 [cytosol] + H+ [extracellular] + Trimethylamine N-oxide [extracellular]
- BiGG TMAOR1pp (Trimethylamine N-oxide reductase (menaquinol 8) (periplasm)): Menaquinone 8 [cytosol] + H2O H2O [periplasm] + Trimethylamine [periplasm] = Menaquinol 8 [cytosol] + H+ [periplasm] + Trimethylamine N-oxide [periplasm]
